6'-deoxychalcone metabolism (MetaCyc pathway; reactions matched in BKMS-react)

1. UDP-alpha-D-glucose + isoliquiritigenin = UDP + isoliquiritigenin 7-O-beta-D-glucoside
   enzyme:  (EC 2.4.1); isoflavone 7-O-glucosyltransferase (EC 2.4.1.170) [Homo sapiens UGT3A1, UGT3A2; Mus musculus Ugt3a1, Ugt3a2]
   note: natural substrates
   ids: MetaCyc RXN-8010; BRENDA BS435966
2. UDP-alpha-D-glucose + butein = H+ + butein 4'-beta-D-glucoside + UDP
   enzyme:  (EC 2.4.1)
   note: natural substrates
   ids: MetaCyc RXN-8011
3. isoliquiritigenin + dioxygen + reduced [NADPH-hemoprotein reductase] = butein + oxidized [NADPH-hemoprotein reductase] + H2O
   enzyme:  (EC 1.14.14)
   note: natural substrates, generic, protein
   ids: MetaCyc RXN-8009
Gene names in square brackets are Swiss-Prot proteins with that EC number.